20S proteasome

Organism: Homo sapiens

Subunits
Proteasome subunit alpha type-1 (PSMA1, UniProt P25786), EC 3.4.25.1. The proteasome is a multicatalytic proteinase complex which is characterized by its ability to cleave peptides with Arg, Phe, Tyr, Leu, and Glu adjacent to the leaving group at neutral or slightly basic pH. The proteasome has an ATP-dependent proteolytic activity. Mediates the lipopolysaccharide-induced signal transduction in the macrophage proteasome (By similarity). Might be involved in the anti-inflammatory response of macrophages during the interaction with C.albicans heat-inactivated cells (By similarity).
Proteasome subunit alpha type-2 (PSMA2, UniProt P25787), EC 3.4.25.1. The proteasome is a multicatalytic proteinase complex which is characterized by its ability to cleave peptides with Arg, Phe, Tyr, Leu, and Glu adjacent to the leaving group at neutral or slightly basic pH. The proteasome has an ATP-dependent proteolytic activity. PSMA2 may have a potential regulatory effect on another component(s) of the proteasome complex through tyrosine phosphorylation.
Proteasome subunit alpha type-3 (PSMA3, UniProt P25788), EC 3.4.25.1. The proteasome is a multicatalytic proteinase complex which is characterized by its ability to cleave peptides with Arg, Phe, Tyr, Leu, and Glu adjacent to the leaving group at neutral or slightly basic pH. The proteasome has an ATP-dependent proteolytic activity. Binds to the C-terminus of CDKN1A and thereby mediates its degradation. Negatively regulates the membrane trafficking of the cell-surface thromboxane A2 receptor (TBXA2R) isoform 2.
Proteasome subunit alpha type-4 (PSMA4, UniProt P25789), EC 3.4.25.1. The proteasome is a multicatalytic proteinase complex which is characterized by its ability to cleave peptides with Arg, Phe, Tyr, Leu, and Glu adjacent to the leaving group at neutral or slightly basic pH. The proteasome has an ATP-dependent proteolytic activity.
Proteasome subunit alpha type-5 (PSMA5, UniProt P28066), EC 3.4.25.1. The proteasome is a multicatalytic proteinase complex which is characterized by its ability to cleave peptides with Arg, Phe, Tyr, Leu, and Glu adjacent to the leaving group at neutral or slightly basic pH. The proteasome has an ATP-dependent proteolytic activity.
Proteasome subunit alpha type-6 (PSMA6, UniProt P60900), EC 3.4.25.1. The proteasome is a multicatalytic proteinase complex which is characterized by its ability to cleave peptides with Arg, Phe, Tyr, Leu, and Glu adjacent to the leaving group at neutral or slightly basic pH. The proteasome has an ATP-dependent proteolytic activity.
Proteasome subunit alpha type-7 (PSMA7, UniProt O14818), EC 3.4.25.1. The proteasome is a multicatalytic proteinase complex which is characterized by its ability to cleave peptides with Arg, Phe, Tyr, Leu, and Glu adjacent to the leaving group at neutral or slightly basic pH. The proteasome has an ATP-dependent proteolytic activity. Plays an important role in the regulation of cell proliferation or cell cycle control, transcriptional regulation, immune and stress response, cell differentiation, and apoptosis. Interacts with some important proteins involved in transcription factor regulation, cell cycle transition, viral replication and even tumor initiation and progression. Inhibits the transactivation function of HIF-1A under both normoxic and hypoxia-mimicking conditions. The interaction with EMAP2 increases the proteasome-mediated HIF-1A degradation under the hypoxic conditions. Plays a role in hepatitis C virus internal ribosome entry site-mediated translation. Mediates nuclear translocation of the androgen receptor (AR) and thereby enhances androgen-mediated transactivation. Promotes MAVS degradation and thereby negatively regulates MAVS-mediated innate immune response.
Proteasome subunit beta type-1 (PSMB1, UniProt P20618), EC 3.4.25.1. The proteasome is a multicatalytic proteinase complex which is characterized by its ability to cleave peptides with Arg, Phe, Tyr, Leu, and Glu adjacent to the leaving group at neutral or slightly basic pH. The proteasome has an ATP-dependent proteolytic activity.
Proteasome subunit beta type-2 (PSMB2, UniProt P49721), EC 3.4.25.1. The proteasome is a multicatalytic proteinase complex which is characterized by its ability to cleave peptides with Arg, Phe, Tyr, Leu, and Glu adjacent to the leaving group at neutral or slightly basic pH. The proteasome has an ATP-dependent proteolytic activity. This subunit has a trypsin-like activity.
Proteasome subunit beta type-3 (PSMB3, UniProt P49720), EC 3.4.25.1. The proteasome is a multicatalytic proteinase complex which is characterized by its ability to cleave peptides with Arg, Phe, Tyr, Leu, and Glu adjacent to the leaving group at neutral or slightly basic pH. The proteasome has an ATP-dependent proteolytic activity.
Proteasome subunit beta type-4 (PSMB4, UniProt P28070), EC 3.4.25.1. The proteasome is a multicatalytic proteinase complex which is characterized by its ability to cleave peptides with Arg, Phe, Tyr, Leu, and Glu adjacent to the leaving group at neutral or slightly basic pH. The proteasome has an ATP-dependent proteolytic activity. Mediates the lipopolysaccharide-induced signal macrophage proteasome (By similarity). SMAD1/OAZ1/PSMB4 complex mediates the degradation of the CREBBP/EP300 repressor SNIP1.
Proteasome subunit beta type-5 (PSMB5, UniProt P28074), EC 3.4.25.1. The proteasome is a multicatalytic proteinase complex which is characterized by its ability to cleave peptides with Arg, Phe, Tyr, Leu, and Glu adjacent to the leaving group at neutral or slightly basic pH. The proteasome has an ATP-dependent proteolytic activity. This unit is responsible of the chymotrypsin-like activity of the proteasome and is one of the principal target of the proteasome inhibitor bortezomib. May catalyze basal processing of intracellular antigens. Plays a role in the protection against oxidative damage through the Nrf2-ARE pathway (By similarity).
Proteasome subunit beta type-6 (PSMB6, UniProt P28072), EC 3.4.25.1. The proteasome is a multicatalytic proteinase complex which is characterized by its ability to cleave peptides with Arg, Phe, Tyr, Leu, and Glu adjacent to the leaving group at neutral or slightly basic pH. The proteasome has an ATP-dependent proteolytic activity. This unit is responsible of the peptidyl glutamyl-like activity. May catalyze basal processing of intracellular antigens.
Proteasome subunit beta type-7 (PSMB7, UniProt Q99436), EC 3.4.25.1. The proteasome is a multicatalytic proteinase complex which is characterized by its ability to cleave peptides with Arg, Phe, Tyr, Leu, and Glu adjacent to the leaving group at neutral or slightly basic pH. The proteasome has an ATP-dependent proteolytic activity. This unit is responsible of the trypsin-like activity.